Regulon: trcR regulon
Organism: Mycobacterium tuberculosis H37Rv
Source: CoryneRegNet 7
Regulator gene: Rv1033c, two component transcriptional regulator TrcR

Activated targets (5):
Operon starting at Rv1023
  - trcR (Rv1033c), two component transcriptional regulator TrcR: experimental (Minch et al. 2015), PMID 25581030
- whiB4 (Rv3681c), transcriptional regulator WhiB4: experimental (Minch et al. 2015), PMID 25581030
- bioF2 (Rv0032), 8-amino-7-oxononanoate synthase: experimental (Minch et al. 2015), PMID 25581030
- PE22 (Rv2107), PE family protein PE22: site CCGTATTCGGTGTACGA, experimental (Minch et al. 2015), PMID 25581030
- canB (Rv3588c), carbonic anhydrase: experimental (Minch et al. 2015), PMID 25581030

Repressed targets (27):
Operon starting at Rv0153c
  - pntAa (Rv0155), NAD(P) transhydrogenase subunit alpha PntAa: experimental (Minch et al. 2015), PMID 25581030
- fadD2 (Rv0270), fatty-acid--CoA ligase FadD2: site GGCCGACATCGGTG, experimental (Minch et al. 2015), PMID 25581030
Operon starting at Rv0424c
  - Rv0426c, transmembrane protein: experimental (Minch et al. 2015), PMID 25581030
- Rv0430, hypothetical protein: experimental (Minch et al. 2015), PMID 25581030
- cyp135B1 (Rv0568), cytochrome P450 Cyp135B1: experimental (Minch et al. 2015), PMID 25581030
- pks16 (Rv1013), polyketide synthase: experimental (Minch et al. 2015), PMID 25581030
- Rv1204c, hypothetical protein: site TCTGGTGTATGTCGGCGA, experimental (Minch et al. 2015), PMID 25581030
- Rv1205, hypothetical protein: site ACCGCCGTCGATG and ACCGCCGTCGATG, experimental (Minch et al. 2015), PMID 25581030
- Rv0078A, hypothetical protein: experimental (Minch et al. 2015), PMID 25581030
- Rv0269c, hypothetical protein: site TCCGAACTCGACG and TCCGAACTCGACG, experimental (Minch et al. 2015), PMID 25581030
- Rv0996, transmembrane protein: experimental (Minch et al. 2015), PMID 25581030
- glmU (Rv1018c), bifunctional UDP-N-acetylglucosamine pyrophosphorylase/glucosamine-1-phosphate N-acetyltransferase: site ACCGAAATGTTCG, experimental (Minch et al. 2015), PMID 25581030
Operon starting at Rv1157c
  - Rv1158c, hypothetical protein: experimental (Minch et al. 2015), PMID 25581030
- mec (Rv1334), [CysO]-cysteine peptidase: experimental (Minch et al. 2015), PMID 25581030
- PE15 (Rv1386), PE family protein PE15: site CTGCGACATCTGC, experimental (Minch et al. 2015), PMID 25581030
- Rv1812c, dehydrogenase: experimental (Minch et al. 2015), PMID 25581030
- vapB17 (Rv2526), antitoxin VapB17: experimental (Minch et al. 2015), PMID 25581030
- Rv2952, phthiotriol/phenolphthiotriol dimycocerosates methyltransferase: site ACTACGCTGTTGACCAACG, experimental (Minch et al. 2015), PMID 25581030
Operon starting at Rv3233c
  - Rv3237c, hypothetical protein: experimental (Minch et al. 2015), PMID 25581030
Operon starting at Rv3705A
  - Rv3706c, hypothetical protein: experimental (Minch et al. 2015), PMID 25581030
- Rv3762c, hydrolase: site GTTCGAAATCGAG and GTTCGAAATCGAG, experimental (Minch et al. 2015), PMID 25581030
- Rv1728c, hypothetical protein: experimental (Minch et al. 2015), PMID 25581030
- Rv2387, hypothetical protein: site TCTTCGCCGTCGG, experimental (Minch et al. 2015), PMID 25581030
Operon starting at Rv2523c
  - fas (Rv2524c), fatty acid synthase: experimental (Minch et al. 2015), PMID 25581030
- Rv2525c, hypothetical protein: site TGCGATATC, experimental (Minch et al. 2015), PMID 25581030
- lppW (Rv2905), lipoprotein LppW: experimental (Minch et al. 2015), PMID 25581030
- topA (Rv3646c), DNA topoisomerase I: site TCGGACCTAGTTCGGCG, experimental (Minch et al. 2015), PMID 25581030
